Pathway figure: Action of valerenic acid regulating inflammatory processes in a Parkinson´s disease mouse model (created with BioRender.com)
Paper: “Effect of valerenic acid on neuroinflammation in a MPTP-induced mouse model of Parkinson’s disease”. Alfredo Rodríguez-Cruz, et al. IBRO Rep. 2020 Jun;8:28-35. PMC6938966, F6

Caption: Proposed mechanism of action of valerenic acid regulating inflammatory processes in a Parkinson´s disease mouse model (created with BioRender.com). Valerenic acid binding to 5-HT5A receptors might activate one of the mechanisms to modulate neuroinflammation processes, inhibiting the cAMP dependent pathway and/or NF-κB pathway, preventing accumulation of pro-inflammatory cytokines and gliosis.
